FCERI mediated NF-kB activation

Organism: Homo sapiens
Source: Reactome R-HSA-2871837

The increase in intracellular Ca+2 in conjunction with DAG also activates PKC and RasGRP, which inturn contributes to cytokine production by mast cells (Kambayashi et al. 2007). Activation of the FCERI engages CARMA1, BCL10 and MALT1 complex to activate NF-kB through PKC-theta (Klemm et al. 2006, Chen et al. 2007). FCERI stimulation leads to phosphorylation, and degradation of IkB which allows the release and nuclear translocation of the NF-kB proteins. Activation of the NF-kB transcription factors then results in the synthesis of several cytokines. NF-kB activation by FCERI is critical for proinflammatory cytokine production during mast cell activation and is crucial for allergic inflammatory diseases (Klemm et al. 2006).
References, PMID: 16432253, 17336609, 17182539

Part of: Fc epsilon receptor (FCERI) signaling

Steps, following the curated links (steps without a link are placed after those that make their inputs):

Step 1. Translocation of PKC theta to plasma membrane
Inputs: PKC-theta (closed) (PRKCQ) [cytosol] + DAGs [plasma membrane]
Outputs: PKC-theta (open): DAG [plasma membrane]
DAG along with intracellular calcium signals cooperatively to activate PKCs, which then trigger other pathways such as the NF-kB pathway, ultimately leading to mast cell (MC) degranulation and cytokine production (Wu 2011). PKC theta is a member of the Ca++ independent and DAG dependent, novel PKC subfamily expressed mainly in T cells. It contains, N-term C2 like domain, a pseudosubstrate (PS), DAG binding (C1) domain and a C-term kinase domain. The PS sequence resembles an ideal substrate with the exception that it contains an alanine residue instead of a substrate serine residue, is bound to the kinase domain in the resting state. As a result, PKC theta is maintained in a closed inactive state, which is inaccessible to cellular substrates.
MCs express several Protein kinase C (PKC) isozymes and these kinases are involved in both the activation and termination of the degranulation process. PKC-delta is a negative regulator of FCERI mediated mast cell degranulation, whereas PKC-theta facilitates in degranulation (Leitges et al. 2002, Liu et al. 2001). In response to FCERI activation PKC-theta translocates to membrane by binding to DAG with its C1 domain. PKC-theta exists in two conformations closed/inactive and open/active state. In resting state, PKC-theta is autoinhibited where the pseudosubstrate sequence in the N-terminal regulatory region of PKC-theta forms intramolecular interaction with the substrate-binding region in the catalytic domain. This prevents the catalytic domain gaining access to substrates. The allosteric change of PKC-theta from closed to open state involves two important mechanisms: DAG binding to the C1 domains and autophosphorylation of T538 on the activation loop. Interaction with DAG induces conformational change resulting in the exposure of the activation loop of PKC-theta (Wang et al. 2012, Melowic et al. 2007).
Where:
  DAGs = diglyceride
  PKC-theta (open): DAG = complex of DAGs, PRKCQ
References, PMID: 12473184, 16978534, 11358993, 17548359
Follows, from another pathway: Translocation of PDK1 to Plasma membrane (in Downstream TCR signaling); Hydrolysis of PIP2 by PLCG (in FCERI mediated Ca+2 mobilization)
Followed by: step 2
Leads on, in another pathway, to: Change of PKC theta conformation (in Downstream TCR signaling)

Step 2. Phosphorylation of PKC-theta
Inputs: PKC-theta (open): DAG [plasma membrane] + ATP [cytosol]
Outputs: ADP [cytosol] + p-Y90-PKC-theta:DAG [plasma membrane]
Catalysed by: Allergen:p-LYN:p-FCERI:IgE aggregate [plasma membrane], protein tyrosine kinase activity (active unit: p-Y397-LYN) (EC 2.7.10.2)
Raft localized PKC-theta is phosphorylated and is activated. Phosphorylation of both tyrosine and serine-threonine residues is important in the regulation of PKC function. Six phosphorylation sites have been identified on PKC-theta: Y90, T219, T538, S676, S685, and S695. Phosphorylation of Y90 positively regulates NF-AT and NF-kB activation in T-cells. In mast cells Src family members Src and LYN have been shown to be involved in phosphorylating Y90 (Wang et al. 2012, Liu et al. 2001).
Where:
  p-Y90-PKC-theta:DAG = complex of p-Y90-PRKCQ, DAGs
  p-Y90-PRKCQ: with O4'-phospho-L-tyrosine at 90
  Allergen:p-LYN:p-FCERI:IgE aggregate = complex of p-LYN:p-FCERI:IgE aggregate, Allergen
  p-LYN:p-FCERI:IgE aggregate = complex of p-FCERI aggregate, IgE, p-Y397-LYN
  IgE = complex of IgE Heavy Chain, Ig Antibody Light Chain
  IgE Heavy Chain = complex of Ig Heavy Chain V Region, IGHE
  Ig Heavy Chain V Region = any of IgH heavy chain V-III region VH26 precursor (IGHV3-23), IGHV7-81(1-?), IGHV(1-?), Ig heavy chain V-I region EU (IGHV1-69), Ig heavy chain V-I region HG3 (IGHV1-46), Ig heavy chain V-II region MCE (IGHV2-5), Ig heavy chain V-II region NEWM (IGHV4-59), Ig heavy chain V-II region OU (IGHV2-70), Ig heavy chain V-II region WAH (IGHV4-39), Ig heavy chain V-III region BRO (IGHV3-13), Ig heavy chain V-III region BUT (IGHV3-53), Ig heavy chain V-III region CAM (IGHV3-30), Ig heavy chain V-III region DOB (IGHV3-9), Ig heavy chain V-III region JON (IGHV3-7), Ig heavy chain V-III region KOL (IGHV3-33), Ig heavy chain V-III region TRO (IGHV3-11), Ig heavy chain V-III region WEA (IGHV3-48), Ig heavy chain V-II region ARH-77 (IGHV4-34), IGHV1-2
  Ig Antibody Light Chain = any of Ig Kappa, Ig Lambda
  Ig Kappa = complex of Ig Kappa Light Chain V Region, IGKC
  Ig Kappa Light Chain V Region = any of IGKV4-1, IGKV1-5, IGLV(23-?), IGKV A18 (IGKV2-29), Ig kappa chain V region EV15 (IGKV5-2), Ig kappa chain V-I region AG (IGKV1D-33), Ig kappa chain V-I region AU (IGKV1D-33), Ig kappa chain V-I region BAN (IGKV1-16), Ig kappa chain V-I region DEE (IGKV1D-39), Ig kappa chain V-I region Daudi (IGKV1D-39), Ig kappa chain V-I region Gal (IGKV1-17), Ig kappa chain V-I region HK101 (IGKV1D-16), Ig kappa chain V-I region Wes (IGKV1D-12), Ig kappa chain V-II region Cum (IGKV2D-40), Ig kappa chain V-II region FR (IGKV2D-28), Ig kappa chain V-II region RPMI 6410 (IGKV2-30), Ig kappa chain V-III region B6 (IGKV3-20), Ig kappa chain V-III region POM (IGKV3-15), Ig kappa chain V-III region VG (IGKV3-11), IGHV1-2, IGKV1-12, IGKV2-28 (IGKV2D-28), IGKV2D-30, IGKV3D-20
  Ig Lambda = complex of Ig Lambda C region, Ig Lambda Light Chain V Region
  Ig Lambda C region = any of IGLC1, IGLC2, IGLC3, IGLC6, IGLC7
  Ig Lambda Light Chain V Region = any of IGLV8-61(1-?), IGLV4-3, IGLV1-36(1-?), IGLV2-18(1-?), IGLV2-33(1-?), IGLV3-16(1-?), IGLV5-37(1-?), IGLV1-40(1-?), IGLV1-44(1-?), IGLV3-22(1-?), IGLV7-43(1-?), IGLV5-45(1-?), IGLV4-60(1-?), IGLV10-54(1-?), IGLV2-11(1-?), IGLV2-23(1-?), IGLV3-25(1-?), IGLV3-27(1-?), IGLV3-12(1-?), IGLV7-46(1-?), IGLV11-55(1-?), IGLV4-69(1-?), Ig lambda chain V region 4A (IGLV7-43), Ig lambda chain V-I region HA (IGLV1-47), Ig lambda chain V-I region NEW (IGLV1-51), Ig lambda chain V-I region NEWM (IGLV1-40), Ig lambda chain V-I region VOR (IGLV1-44), Ig lambda chain V-II region BOH (IGLV2-11), Ig lambda chain V-II region MGC (IGLV2-8), Ig lambda chain V-II region NEI (IGLV2-23), Ig lambda chain V-II region TOG (IGLV2-14), Ig lambda chain V-III region LOI (IGLV3-21), Ig lambda chain V-III region SH (IGLV3-19), Ig lambda chain V-IV region Bau (IGLV3-1), Ig lambda chain V-IV region Hil (IGLV3-25), Ig lambda chain V-IV region Kern (IGLV3-27), Ig lambda chain V-VI region AR (IGLV6-57)
  p-Y397-LYN: with O4'-phospho-L-tyrosine at 397
References, PMID: 12473184, 16978534
Followed by: step 3

Step 3. Autophosphorylation of PKC-theta
Inputs: 4 ATP [cytosol] + p-Y90-PKC-theta:DAG [plasma membrane]
Outputs: 4 ADP [cytosol] + p-5Y-PKC-theta:DAG [plasma membrane]
T219, T538 at the activation loop, S676 at the turn motif and S695 at the hydrophobic motif are autophosphorylated in cis-maanner. Posphorylation of T538 is critical for kinase activation and it stabilises the open active conformation. Some studies suggest the involvement of PDK1 (3-phosphoinositide-dependent protein kinase 1) and GLK kinases in the phosphorylation T538.
Where:
  p-5Y-PKC-theta:DAG = complex of p-Y90,T219,T538,S676,S695-PRKCQ, DAGs
  p-Y90,T219,T538,S676,S695-PRKCQ: with O4'-phospho-L-tyrosine at 90, O-phospho-L-threonine at 219, O-phospho-L-threonine at 538, O-phospho-L-serine at 676, O-phospho-L-serine at 695
References, PMID: 11772397, 22798961, 16252004
Followed by: step 4

Step 4. Phosphorylation of CARMA1 by PKC-theta
Inputs: p-5Y-PKC-theta:DAG [plasma membrane] + CARD11 [plasma membrane] + 2 ATP [cytosol]
Outputs: 2 ADP [cytosol] + DAG:p-5Y-PKC-theta:p-S559,S652-CARMA1 [plasma membrane]
Catalysed by: p-5Y-PKC-theta:DAG [plasma membrane], diacylglycerol-dependent, calcium-independent serine/threonine kinase activity (active unit: p-Y90,T219,T538,S676,S695-PRKCQ) (EC 2.7.11.13)
CARMA1 (CARD11/Caspase recruitment domain-containing protein 11), BCL10 (B-cell lymphoma/leukemia 10) and MALT1 (Mucosa-associated lymphoid tissue lymphoma translocation protein 1)/paracaspase have been identified as signaling components that act downstream of PKC-theta. CARMA1 is a scaffold protein and recruits BCL10, MALT1, PKC and TRAF6 to form a multi protein complex. CARMA1 exists in an inactive conformation in which the linker region binds to and blocks the accessibility of the CARD motif. Upon stimulation S552 and S645 linker residues are phosphorylated by PKC-theta and this may weaken this interaction, inducing an open conformation of CARMA1. Further phosphorylation studies have revealed other phosphorylation sites (S109, S551 and S555) that may also promote activation of CARMA1. Serene/threonine kinases PKC-beta, IKKbeta, HPK1 and CaMKII are involved in triggering CARMA1 activation (Thome et al. 2010, Rueda & Thome 2005). (only phosphorylated S552 and S645 are represented in this reaction)
Where:
  DAG:p-5Y-PKC-theta:p-S559,S652-CARMA1 = complex of p-S559,S652-CARD11, p-5Y-PKC-theta:DAG
  p-S559,S652-CARD11: with O-phospho-L-serine at 559, O-phospho-L-serine at 652
References, PMID: 16356856, 16356853, 20685844
Followed by: step 5

Step 5. Oligomerization of p-CARMA1
Inputs: DAG:p-5Y-PKC-theta:p-S559,S652-CARMA1 [plasma membrane] + p-S559,S652-CARD11 [cytosol]
Outputs: DAG:p-5Y-PKC-theta:p-S552,S645-CARMA1 oligomer [plasma membrane]
CARMA1 phosphorylation initiates its oligomerization and the coiled-coil (CC) domain of CARMA1 is hypothesized to mediate this clustering (Tanner et al. 2007).
Where:
  DAG:p-5Y-PKC-theta:p-S552,S645-CARMA1 oligomer = complex of p-5Y-PKC-theta:DAG, p-CARMA1 oligomer
References, PMID: 17428801
Followed by: step 6

Step 6. Interaction of BCL10:MALT1 with CARMA1 to form CBM complex
Inputs: DAG:p-5Y-PKC-theta:p-S552,S645-CARMA1 oligomer [plasma membrane] + BCL10:MALT1 [cytosol]
Outputs: DAG:p-5Y-PKC-theta:CBM complex [plasma membrane]
Phosphorylation of CARMA1 causes conformational change such that its CARD motif is exposed and is free to interact with BCL10 CARD motif. BCL10 constitutively associated with MALT1 and exists as a preformed complex in the cytoplasm. BCL10 and MALT1 have been identified as key positive regulators of FCERI-dependent NF-kB activation (Klemm et al. 2006). The resulting CARMA1-BCL10-MALT1 (CBM) complex may be stabilized by interactions between the CARMA1 coiled coil (CC) domain and a C-terminal MALT1 region that lacks the DD and first two Ig domains (Thome et al. 2010, Che et al. 2004). The CBM complex transmits activating signals that ultimately result in ubiquitination (Ub) and degradation of the NF-kB inhibitor, IkBa.
Where:
  BCL10:MALT1 = complex of MALT1, Bcl10
  DAG:p-5Y-PKC-theta:CBM complex = complex of p-CARMA1 oligomer:BCL10:MALT1 (CBM complex), p-5Y-PKC-theta:DAG
  p-CARMA1 oligomer:BCL10:MALT1 (CBM complex) = complex of p-CARMA1 oligomer, BCL10:MALT1
References, PMID: 16432253, 15541657, 20685844, 11090634, 14754896
Followed by: step 7

Step 7. Oligomerization of BCL10 and MALT1
Inputs: MALT1 [cytosol] + DAG:p-5Y-PKC-theta:CBM complex [plasma membrane] + Bcl10 [cytosol]
Outputs: DAG:p-5Y-PKC-theta:CBM oligomer [plasma membrane]
BCL10 and MALT1 proteins form high molecular weight oligomers and only these oligomeric forms can activate IKK in vitro (Sun et al. 2004). BCL10 proteins form homo-oligomers through CARD-CARD interactions whereas in MALT1 the tandem Ig-like domains naturally form oligomers with a tendency towards dimers and tetramers (Dong et al. 2006, Quiu & Dhe-Paganon 2011). These CBM oligomers provides the molecular platform, which can facilitate dimerization or serve as scaffolds on which proteases and kinases involved in NF-kB activation are assembled and activated.
Where:
  DAG:p-5Y-PKC-theta:CBM oligomer = complex of CBM oligomer, p-5Y-PKC-theta:DAG
  CBM oligomer = complex of p-CARMA1 oligomer, BCL10 oligomer, MALT1 oligomer
References, PMID: 16831874, 21966355
Followed by: step 8

Step 8. Recruitment of TRAF6 to CBM complex by binding to MALT1
Inputs: DAG:p-5Y-PKC-theta:CBM oligomer [plasma membrane] + TRAF6 [cytosol]
Outputs: DAG:p-5Y-PKC-theta:CBM oligomer:TRAF6 [plasma membrane]
TRAF6 is a ubiquitin ligase that plays a central role in the IKK-dependent canonical NF-kB pathway. It is recruited to the CBM complex by binding to MALT1. The MALT1 C-terminal Ig domain and extension contain two binding motifs for TRAF6 (Noels et al 2007). After oligomerzation TRAF6, together with Ubc13/Uev1A, activates TAK1 and IKK. It also acts as an E3 ligase for MALT1 and mediates lysine 63-linked ubiquitination (Oeckinghaus et al. 2007).
Where:
  DAG:p-5Y-PKC-theta:CBM oligomer:TRAF6 = complex of CBM oligomer:TRAF6, p-5Y-PKC-theta:DAG
  CBM oligomer:TRAF6 = complex of BCL10 oligomer:MALT1 oligomer:TRAF6, p-CARMA1 oligomer
  BCL10 oligomer:MALT1 oligomer:TRAF6 = complex of MALT1oligomer:TRAF6, BCL10 oligomer
  MALT1oligomer:TRAF6 = complex of TRAF6, MALT1 oligomer
References, PMID: 17948050, 17287209, 18772140
Followed by: step 9

Step 9. Oligomerization of TRAF6
Inputs: DAG:p-5Y-PKC-theta:CBM oligomer:TRAF6 [plasma membrane] + TRAF6 [cytosol]
Outputs: DAG:p-5Y-PKC-theta:CBM oligomer:TRAF6 oligomer [plasma membrane]
BCL10-MALT1 oligomers bind to TRAF6 and this in turn promotes the oligomerization of TRAF6 and activates its E3 ligase activity (Sun et al. 2004).
Where:
  DAG:p-5Y-PKC-theta:CBM oligomer:TRAF6 oligomer = complex of CBM oligomer:TRAF6 oligomer, p-5Y-PKC-theta:DAG
  CBM oligomer:TRAF6 oligomer = complex of TRAF6 oligomer, p-CARMA1 oligomer, BCL10 oligomer, MALT1 oligomer
References, PMID: 15125833
Followed by: step 10

Step 10. Auto-ubiquitination of TRAF6
Inputs: K63polyUb [cytosol] + DAG:p-5Y-PKC-theta:CBM oligomer:TRAF6 oligomer [plasma membrane] + UBE2N:UBE2V1 [cytosol] + ATP [cytosol]
Outputs: AMP [cytosol] + DAG:p-5Y-PKC-theta:CBM oligomer:oligo-K63-poly Ub-TRAF6 [plasma membrane] + UBE2N:UBE2V1 [cytosol] + PPi [cytosol]
Catalysed by: DAG:p-5Y-PKC-theta:CBM oligomer:TRAF6 oligomer [plasma membrane], ubiquitin-protein transferase activity (active unit: TRAF6) (EC 6.3.2.19)
TRAF6 possesses ubiquitin ligase activity and undergoes K-63-linked auto-ubiquitination after its oligomerization. In the first step, ubiquitin is activated by an E1 ubiquitin activating enzyme. The activated ubiquitin is transferred to a E2 conjugating enzyme (a heterodimer of proteins Ubc13 and Uev1A) forming the E2-Ub thioester. Finally, in the presence of ubiquitin-protein ligase E3 (TRAF6, a RING-domain E3), ubiquitin is attached to the target protein (TRAF6 on residue Lysine 124) through an isopeptide bond between the C-terminus of ubiquitin and the epsilon-amino group of a lysine residue in the target protein. In contrast to K-48-linked ubiquitination that leads to the proteosomal degradation of the target protein, K-63-linked polyubiquitin chains act as a scaffold to assemble protein kinase complexes and mediate their activation through proteosome-independent mechanisms. This K63 polyubiquitinated TRAF6 activates the TAK1 kinase complex.
Where:
  UBE2N:UBE2V1 = complex of UBE2V1, UBE2N(1-152)
  DAG:p-5Y-PKC-theta:CBM oligomer:oligo-K63-poly Ub-TRAF6 = complex of CBM oligomer:oligo-K63-poly Ub-TRAF6 oligomer, p-5Y-PKC-theta:DAG
  CBM oligomer:oligo-K63-poly Ub-TRAF6 oligomer = complex of K63polyUb-TRAF6, p-CARMA1 oligomer, BCL10 oligomer, MALT1 oligomer
  K63polyUb-TRAF6: with ubiquitinylated lysine at 124
References, PMID: 17135271
Followed by: step 11
Leads on, in another pathway, to: TRIKA2 binds K63polyUb-TRAF6 oligomer (in CLEC7A (Dectin-1) signaling)

Step 11. Recruitment of TAK1 kinase complex to oligo-K63-pUb-TRAF6
Inputs: TAB1:TAB2,TAB3:TAK1 [cytosol] + DAG:p-5Y-PKC-theta:CBM oligomer:oligo-K63-poly Ub-TRAF6 [plasma membrane]
Outputs: DAG:p-5Y-PKC-theta:CBM oligomer:oligo-K63-poly Ub-TRAF6:TAK1:TAB1:TAB2/3 [plasma membrane]
K-63 linked polyubiquitin (pUb) chain on TRAF6 provides a scaffold to recruit downstream effector molecules to activate NF-kB. Transforming growth factor beta-activated kinase 1 (TAK1) is a member of the mitogen-activated protein kinase (MAPK) kinase kinase family is shown to be an essential intermediate that transmits the upstream signals from the receptor complex to the downstream MAPKs and to the NF-kB pathway (Broglie et al. 2009). TAK1-binding protein 1 (TAB1), TAB2 and TAB3 constitutively bound to TAK1. TAB1 acts as the activation subunit of the TAK1 complex, aiding in the autophosphorylation of TAK1, whereas TAB2 and its homologue TAB3, act as a adaptors of TAK1 that facilitate the assembly of TAK1 complex to TRAF6. The highly conserved C-terminal zinc finger domain of TAB2 and TAB3 binds preferentially to the K-63-linked polyubiquitin chains on TRAF6 (Broglie et al. 2009, Besse et al. 2007).
Where:
  TAB1:TAB2,TAB3:TAK1 = complex of TAB2,TAB3, TAB1, MAP3K7
  TAB2,TAB3 = any of TAB2, TAB3
  DAG:p-5Y-PKC-theta:CBM oligomer:oligo-K63-poly Ub-TRAF6:TAK1:TAB1:TAB2/3 = complex of TAB1:TAB2,TAB3:TAK1, DAG:p-5Y-PKC-theta:CBM oligomer:oligo-K63-poly Ub-TRAF6
References, PMID: 15327770, 19955178, 10882101, 17158449
Followed by: step 12

Step 12. Activation of TAK1 complex bound to pUb-TRAF6
Inputs: 2 ATP [cytosol] + DAG:p-5Y-PKC-theta:CBM oligomer:oligo-K63-poly Ub-TRAF6:TAK1:TAB1:TAB2/3 [plasma membrane]
Outputs: 2 ADP [cytosol] + DAG:p-5Y-PKC-theta:CBM oligomer:oligo-K63-poly Ub-TRAF6:activated TAK1 complex [plasma membrane]
Catalysed by: DAG:p-5Y-PKC-theta:CBM oligomer:oligo-K63-poly Ub-TRAF6:TAK1:TAB1:TAB2/3 [plasma membrane], protein serine/threonine kinase activity (active unit: MAP3K7) (EC 2.7.11.-)
Binding of TAB2 and TAB3 to K63-linked polyubiquitin chains leads to the activation of TAK1 by an uncertain mechanism. Phosphorylation of TAK1 within the activation loop of the kinase is absolutely required for TAK1 activity. TAB1 is known to augment TAK1 catalytic activity by mediating spontaneous oligomerization and induces autophosphorylation of TAK1 (Kishimoto et al. 2000). The binding of TAB2/3 to polyubiquitinated TRAF6 may facilitate polyubiquitination of TAB2/3 by TRAF6 (Ishitani et al. 2003), which might result in conformational changes within the TAK1 complex that leads to the activation of TAK1. Some biochemical studies revealed that free K63 polyubiquitin chains, which are not conjugated to any cellular protein, can directly activate the TAK1 kinase complex (Xia et al. 2009).
Where:
  DAG:p-5Y-PKC-theta:CBM oligomer:oligo-K63-poly Ub-TRAF6:activated TAK1 complex = complex of TAB1:TAB2,TAB3:TAK1, DAG:p-5Y-PKC-theta:CBM oligomer:oligo-K63-poly Ub-TRAF6
References, PMID: 19675569, 17496917, 15327770, 10838074, 16186825, 10702308, 14633987
Followed by: step 13

Step 13. Phosphorylation of IKK-beta by TAK1
Inputs: CHUK:IKBKB:IKBKG + 2 ATP
Outputs: p-S177,S181-IKKB:IKKA:NEMO + 2 ADP
Location: cytosol
Catalysed by: DAG:p-5Y-PKC-theta:CBM oligomer:oligo-K63-poly Ub-TRAF6:activated TAK1 complex [plasma membrane], protein serine/threonine kinase activity (active unit: p-T184,T187-MAP3K7) (EC 2.7.11.-)
In humans, the IkB kinase (IKK) complex serves as the master regulator for the activation of NF-kB by various stimuli. It contains two catalytic subunits, IKK alpha and IKK beta, and a regulatory subunit, IKKgamma/NEMO. The activation of IKK complex is dependent on the phosphorylation of IKK alpha/beta at its activation loop and the K63-linked ubiquitination of NEMO. This basic trimolecular complex is referred to as the IKK complex.
IKK subunits have a N-term kinase domain a leucine zipper (LZ) motifs, a helix-loop-helix (HLH) and a C-ter NEMO binding domain (NBD). IKK catalytic subunits are dimerized through their LZ motifs. IKK beta is the major IKK catalytic subunit for NF-kB activation. Activated TAK1 phosphorylate IKK beta on S177 and S181 (S176 and S180 in IKK alpha) in the activation loop and thus activate the IKK kinase activity, leading to the IkB alpha phosphorylation and NF-kB activation.
Where:
  CHUK:IKBKB:IKBKG = complex of CHUK, IKBKG, IKBKB
  p-S177,S181-IKKB:IKKA:NEMO = complex of CHUK, p-S177,S181-IKBKB, IKBKG
  p-S177,S181-IKBKB: with O-phospho-L-serine at 177, O-phospho-L-serine at 181
References, PMID: 17047224, 11460167, 14514672, 11325957, 20300203
Followed by: step 14

Step 14. Ubiquitination of NEMO by TRAF6
Inputs: p-S177,S181-IKKB:IKKA:NEMO + K63polyUb + UBE2N:UBE2V1
Outputs: p-S177,S181-IKKB:IKKA:pUb-NEMO + UBE2N:UBE2V1
Location: cytosol
Catalysed by: Ub-TRAF6 trimer bound to CBM complex [plasma membrane], ubiquitin-protein transferase activity (active unit: K63polyUb-TRAF6) (EC 6.3.2.19)
During the phosphorylation of the IKK beta, the regulatory subunit NEMO undergoes K-63-linked polyubiquitination. Ubiquitinated TRAF6 trimer, acts as a E3 ligase and induces this ubiquitination. The ubiquitin target sites in NEMO are not yet clearly identified. Studies of different NF-kB signaling pathways revealed several potential ubiquitination sites on NEMO (e.g., K285, K277, K309 and K399) (Fuminori et al. 2009).
Where:
  p-S177,S181-IKKB:IKKA:pUb-NEMO = complex of CHUK, p-S177,S181-IKBKB, K63polyUb-IKBKG
  K63polyUb-IKBKG: with ubiquitinylated lysine at 321, ubiquitinylated lysine at 325, ubiquitinylated lysine at 326, ubiquitinylated lysine
  Ub-TRAF6 trimer bound to CBM complex = complex of 3 K63polyUb-TRAF6, MALT1 trimer bound to Bcl10 and CARMA1 trimer
  MALT1 trimer bound to Bcl10 and CARMA1 trimer = complex of Bcl10 trimer bound to CARMA1 trimer, MALT1 trimer
  Bcl10 trimer bound to CARMA1 trimer = complex of 3 p-BCL10, CARMA1 trimer
  p-BCL10: with phosphorylated residue
  CARMA1 trimer = complex of PDK1:PIP2,PIP3, 3 p-S552-CARD11
  PDK1:PIP2,PIP3 = complex of PIP3, PI(3,4)P2, PDPK1
  PIP3, PI(3,4)P2 = any of PIP3, PI(3,4)P2
  PIP3 = 1-phosphatidyl-1D-myo-inositol 3,4,5-trisphosphate(7-)
  PI(3,4)P2 = 1-phosphatidyl-1D-myo-inositol 3,4-bisphosphate
  p-S552-CARD11: with O-phospho-L-serine at 559
  MALT1 trimer = complex of 3 MALT1
References, PMID: 19136968, 17728323, 17047224
Follows, from another pathway: Activation of IKK complex (in Downstream TCR signaling); K63polyUb-p-3T,1S-TAK1 phosphorylates IKK-beta (in CLEC7A (Dectin-1) signaling)
Followed by: step 15

Step 15. p-S177,S181-IKKB:IKKA:pUb-NEMO phosphorylates IkB-alpha:NF-kB
Inputs: IkB(alpha):NF-kB complex + 2 ATP
Outputs: 2 ADP + p-S32,36-IkB-alpha:NF-kB complex
Location: cytosol
Catalysed by: p-S177,S181-IKKB:IKKA:pUb-NEMO, protein serine/threonine kinase activity (active unit: p-S177,S181-IKBKB) (EC 2.7.11.-)
NF-kB is sequestered in the cytosol of unstimulated cells through the interactions with a class of inhibitor proteins, called IkBs, which mask the nuclear localization signal (NLS) of NF-kB and prevent its nuclear translocation. A key event in NF-kB activation involves phosphorylation of IkB (at sites equivalent to Ser32 and Ser36 of IkB-alpha or Ser19 and Ser22 of IkB-beta) by IKK. The phosphorylated IkB-alpha is recognized by the E3 ligase complex and targeted for ubiquitin-mediated proteasomal degradation, releasing the NF-kB dimer p50/p65 into the nucleus to turn on target genes. (Karin & Ben-Neriah 2000)
Where:
  IkB(alpha):NF-kB complex = complex of NFKBIA, NF-kB complex
  NF-kB complex = complex of NFkB1 p50, RELA
  p-S32,36-IkB-alpha:NF-kB complex = complex of NF-kB complex, p-S32,S36-NFKBIA
  p-S32,S36-NFKBIA: with O-phospho-L-serine at 32, O-phospho-L-serine at 36
References, PMID: 15145317, 8601309, 9252186, 15371334, 10837071, 17363905
Followed by: step 16
Leads on, in another pathway, to: NF-kB migrates to the nucleus and turns on transcription (in NF-kB is activated and signals survival)

Step 16. beta-TRCP ubiquitinates IkB-alpha in p-S32,33-IkB-alpha:NF-kB complex
Inputs: SCF-beta-TRCP + p-S32,36-IkB-alpha:NF-kB complex + UBE2D2,UBE2D1,(CDC34) + 4 K48-Ub
Outputs: SCF-beta-TRCP + K48PolyUb-K21,22-p-S32,36-IkBA:NF-kB complex + UBE2D2,UBE2D1,(CDC34)
Location: cytosol
Catalysed by: SCF-beta-TRCP, ubiquitin-protein transferase activity (EC 6.3.2.19)
Two major signaling steps are required for the removal of IkappaB (IkB) alpha an inhibitor of NF-kB: activation of the IkB kinase (IKK) and degradation of the phosphorylated IkB alpha. IKK activation and IkB degradation involve different ubiquitination modes; the former is mediated by K63-ubiquitination and the later by K48-ubiquitination. Mutational analysis of IkB alpha has indicated that K21 and K22 are the primary sites for addition of multiubiquitination chains while K38 and K47 are the secondary sites. In a transesterification reaction the ubiquitin is transferred from the ubiquitin-activating enzyme (E1) to an E2 ubiquitin-conjugating enzyme, which may, in turn, transfer the ubiquitin to an E3 ubiquitin protein ligase. UBE2D2 (UBC4) or UBE2D1 (UBCH5) or CDC34 (UBC3) acts as the E2 and SCF (SKP1-CUL1-F-box)-beta-TRCP complex acts as the E3 ubiquitin ligase (Strack et al. 2000, Wu et al. 2010). beta-TRCP (beta-transducin repeats-containing protein) is the substrate recognition subunit for the SCF-beta-TRCP E3 ubiquitin ligase. beta-TRCP binds specifically to phosphorylated IkB alpha and recruits it to the SCF complex, allowing the associated E2, such as UBC4 and or UBCH5 to ubiquitinate Ikappa B alpha (Baldi et al. 1996, Rodriguez et al. 1996, Scherer et al. 1995, Alkalay et al. 1995).
Where:
  SCF-beta-TRCP = complex of beta-TrCP, Skp1, Cul1
  beta-TrCP = any of BTRC, FBXW11
  UBE2D2,UBE2D1,(CDC34) = any of UBE2D2, UBE2D1, CDC34
  K48-Ub = any of Ub-48-RPS27A, Ub-48-UBA52, Ub-48-UBB, Ub-124-UBB(77-152), Ub-200-UBB(153-228), Ub-48-UBC, Ub-124-UBC(77-152), Ub-200-UBC(153-228), Ub-276-UBC(229-304), Ub-352-UBC(305-380), Ub-428-UBC(381-456), Ub-504-UBC(457-532), Ub-580-UBC(533-608), Ub-656-UBC(609-684)
  Ub-48-RPS27A: with ubiquitinylated lysine at 48
  Ub-48-UBA52: with ubiquitinylated lysine at 48
  Ub-48-UBB: with ubiquitinylated lysine at 48
  Ub-124-UBB(77-152): with ubiquitinylated lysine at 124
  Ub-200-UBB(153-228): with ubiquitinylated lysine at 200
  Ub-48-UBC: with ubiquitinylated lysine at 48
  Ub-124-UBC(77-152): with ubiquitinylated lysine at 124
  Ub-200-UBC(153-228): with ubiquitinylated lysine at 200
  Ub-276-UBC(229-304): with ubiquitinylated lysine at 276
  Ub-352-UBC(305-380): with ubiquitinylated lysine at 352
  Ub-428-UBC(381-456): with ubiquitinylated lysine at 428
  Ub-504-UBC(457-532): with ubiquitinylated lysine at 504
  Ub-580-UBC(533-608): with ubiquitinylated lysine at 580
  Ub-656-UBC(609-684): with ubiquitinylated lysine at 656
  K48PolyUb-K21,22-p-S32,36-IkBA:NF-kB complex = complex of Ub-K21,22-p-S32,S36-NFKBIA, NF-kB complex
  Ub-K21,22-p-S32,S36-NFKBIA: with O-phospho-L-serine at 32, O-phospho-L-serine at 36, ubiquitinylated lysine at 21, ubiquitinylated lysine at 22
References, PMID: 10918611, 9990853, 8550590, 14514672, 20347421, 8649784, 7479848, 7479976
Followed by: step 17

Step 17. 26S proteasome processes K48PolyUb-K21,22-p-S32,36-IkBA:NF-kB complex to form NF-kB complex
Inputs: K48PolyUb-K21,22-p-S32,36-IkBA:NF-kB complex
Outputs: NF-kB complex
Location: cytosol
Catalysed by: 26S proteasome, endopeptidase activity
Following ubiquitination NF-kappa-B inhibitor alpha (NFKBIA or IκBα) is rapidly degraded by 26S-proteasome, allowing NF-kB to translocate into the nucleus where it activates gene transcription (Spencer et al. 1999).
Severe acute respiratory syndrome coronavirus (SARS-CoV) 1a-encoded papain-like protease (PLPro or nsp3) was found to cleave Lys48-linked polyUb chains of NFKBIA (IκBα) (Békés M et al. 2016;Ratia K et al. 2014) suggesting an inhibitory effect of SARS-CoV-1 nsp3 on 26S proteasome-dependent degradation of NFKBIA.
Where:
  26S proteasome = complex of 20S CP, 19S regulatory particle
  20S CP = complex of 2 20S CP inner ring, 2 20S CP outer ring
  20S CP inner ring = complex of PSMB3, PSMB7, PSMB5, PSMB6, PSMB4, PSMB2, PSMB1
  20S CP outer ring = complex of PSMA6, PSMA3, PSMA7, PSMA1, PSMA5, PSMA2, PSMA4
  19S regulatory particle = complex of 19S RP lid, 19S RP base
  19S RP lid = complex of PSMD8, LP2
  LP2 = complex of 19S RP Lid Module 1, 19S RP LP3
  19S RP Lid Module 1 = complex of PSMD11, RPN8:RPN5:RPN9:RPN11
  RPN8:RPN5:RPN9:RPN11 = complex of PSMD14, PSMD7, PSMD12, PSMD13
  19S RP LP3 = complex of PSMD6, PSMD3, SEM1
  19S RP base = complex of ADRM1, PSMD1, RPT5:RPT4, PSMC2:PSMC1:PSMD2, RPT3:RPT6
  RPT5:RPT4 = complex of PSMC6, PSMC3
  PSMC2:PSMC1:PSMD2 = complex of RPT1:RPT2, PSMD2
  RPT1:RPT2 = complex of PSMC1, PSMC2
  RPT3:RPT6 = complex of PSMC5, PSMC4
References, PMID: 9990853, 9362451, 24854014, 27203180
Follows, from another pathway: SCF-beta-TRCP ubiquitinates p-7S-p100:RELB in active NIK:p-176,S180-IKKA dimer:p-7S-p100:SCF-beta-TRCP (in Dectin-1 mediated noncanonical NF-kB signaling)
Followed by: step 18

Step 18. Released NF-kB complex is transported to the nucleus
Inputs: NF-kB complex [cytosol]
Outputs: NF-kB complex [nucleoplasm]
The released NF-kB transcription factor (p50/p65) with unmasked nuclear localization signal (NLS) moves in to the nucleus. Once in the nucleus, NF-kB binds DNA and regulate the expression of genes encoding cytokines, cytokine receptors, and apoptotic regulators.
References, PMID: 17072321
Leads on, in another pathway, to: NFKB_complex binding to CD274 gene (in Regulation of PD-L1(CD274) transcription)

Step 19. RasGRP interacts with DAG and Ca2+
Inputs: Ca2+ [cytosol] + RasGRPs [cytosol] + DAGs [plasma membrane]
Outputs: RasGRPs:DAG:Ca2+ [plasma membrane]
Ras guanyl nucleotide-releasing proteins (RasGRPs) are guanyl nucleotide exchange factors (GEFs) that activate Ras ultimately leading to MAPK activation. RasGRPs have a catalytic domain composed of Ras exchange motif (REM) and a CDC25 domain, an atypical pair of EF hands that bind calcium and a DAG-binding C1 domain. After PIP2 hydrolysis, RasGRPs are recruited to the plasma membrane by binding to DAG and calcium (Stone 2011, Liu et al. 2007). Upon T-cell activation RasGRP1 specifically interacts with and activates Ras on Golgi instead of the plasma membrane (Bivona et al. 2003). It remains to be determined whether activation of N-Ras by RasGRP1 in mast cells occurs in the Golgi or the plasma membrane (Liu et al. 2007). RasGRP4 is mast cell specific and is involved in the controls Ras activation.
Where:
  RasGRPs = any of RASGRP1, RASGRP4, RASGRP2
  RasGRPs:DAG:Ca2+ = complex of Ca2+, RasGRPs, DAGs
References, PMID: 21779502, 12845332, 17190838
Follows, from another pathway: Hydrolysis of PIP2 by PLCG (in FCERI mediated Ca+2 mobilization)

Genes (141): ADRM1, BCL10, BTRC, CARD11, CDC34, CHUK, CUL1, FBXW11, IGHE, IGHV, IGHV1-2, IGHV1-46, IGHV1-69, IGHV2-5, IGHV2-70, IGHV3-11, IGHV3-13, IGHV3-23, IGHV3-30, IGHV3-33, IGHV3-48, IGHV3-53, IGHV3-7, IGHV3-9, IGHV4-34, IGHV4-39, IGHV4-59, IGHV7-81, IGKC, IGKV1-12, IGKV1-16, IGKV1-17, IGKV1-5, IGKV1D-12, IGKV1D-16, IGKV1D-33, IGKV1D-39, IGKV2-29, IGKV2-30, IGKV2D-28, IGKV2D-30, IGKV2D-40, IGKV3-11, IGKV3-15, IGKV3-20, IGKV3D-20, IGKV4-1, IGKV5-2, IGLC1, IGLC2, IGLC3, IGLC6, IGLC7, IGLV, IGLV1-36, IGLV1-40, IGLV1-44, IGLV1-47, IGLV1-51, IGLV10-54, IGLV11-55, IGLV2-11, IGLV2-14, IGLV2-18, IGLV2-23, IGLV2-33, IGLV2-8, IGLV3-1, IGLV3-12, IGLV3-16, IGLV3-19, IGLV3-21, IGLV3-22, IGLV3-25, IGLV3-27, IGLV4-3, IGLV4-60, IGLV4-69, IGLV5-37, IGLV5-45, IGLV6-57, IGLV7-43, IGLV7-46, IGLV8-61, IKBKB, IKBKG, LYN, MALT1, MAP3K7, NFKB1, NFKBIA, PDPK1, PRKCQ, PSMA1, PSMA2, PSMA3, PSMA4, PSMA5, PSMA6, PSMA7, PSMB1, PSMB2, PSMB3, PSMB4, PSMB5, PSMB6, PSMB7, PSMC1, PSMC2, PSMC3, PSMC4, PSMC5, PSMC6, PSMD1, PSMD11, PSMD12, PSMD13, PSMD14, PSMD2, PSMD3, PSMD6, PSMD7, PSMD8, RASGRP1, RASGRP2, RASGRP4, RELA, RPS27A, SEM1, SKP1, TAB1, TAB2, TAB3, TRAF6, UBA52, UBB, UBC, UBE2D1, UBE2D2, UBE2N, UBE2V1